Curated chemical-gene interactions, Comparative Toxicogenomics Database
Organism: Homo sapiens

The compound binds to protein:
- MTR (PMID 17477549)
- PRDM7 (PMID 27129774)
- SMYD2 (PMID 21782458)

The compound results in decreased expression of mRNA:
- COL1A1, COL1A2 (PMID 15983038)

The compound results in increased secretion of protein modified form:
- APP (PMID 22906069)

The compound results in decreased activity of protein:
- CYP2E1 (PMID 15763544)

Interactions in context:
- catechol inhibits the reaction [[the compound co-treated with Hemin] results in increased expression of ALAS2 mRNA] (PMID 24141029)
- [the compound co-treated with Hemin] results in increased expression of ALAS2 mRNA (PMID 24141029)
- the compound inhibits the reaction [sodium arsenite results in decreased methylation of APOC3 promoter] (PMID 39746780)
- AS3MT protein binds to the compound (PMID 22955273, 24124590, 25349987)
- Cysteine promotes the reaction [AS3MT protein binds to the compound] (PMID 22955273)
- Glutathione promotes the reaction [AS3MT protein binds to the compound] (PMID 22955273, 25349987)
- the compound promotes the reaction [AS3MT protein binds to and results in increased methylation of arsenite] (PMID 22955273)
- tris(2-carboxyethyl)phosphine promotes the reaction [AS3MT protein binds to the compound] (PMID 22955273)
- the compound inhibits the reaction [BHMT2 protein results in increased metabolism of Vitamin U] (PMID 18230605)
- the compound inhibits the reaction [Ethanol results in increased activity of CASP3 protein] (PMID 17869084)
- the compound inhibits the reaction [sodium arsenite results in decreased expression of CCN1 protein] (PMID 37682722)
- the compound inhibits the reaction [sodium arsenite results in decreased stability of CCN1 mRNA] (PMID 37682722)
- the compound inhibits the reaction [sodium arsenite results in decreased expression of CDH2 protein] (PMID 37682722)
- the compound inhibits the reaction [LEP protein results in increased expression of COL1A1 mRNA] (PMID 16996477)
- [Tolcapone results in decreased activity of COMT protein] inhibits the reaction [Levodopa results in increased abundance of the compound] (PMID 16758261)
- [Levodopa co-treated with DDC] results in increased abundance of the compound (PMID 11445284)
- the compound inhibits the reaction [Particulate Matter results in decreased expression of DLG4 protein] (PMID 27624276)
- the compound inhibits the reaction [Arsenic Trioxide inhibits the reaction [DNMT1 protein binds to ESR1 promoter]] (PMID 22558281)
- the compound inhibits the reaction [Arsenic Trioxide results in decreased expression of DNMT1 protein] (PMID 22558281)
- the compound inhibits the reaction [Arsenic Trioxide results in decreased expression of DNMT3A protein] (PMID 22558281)
- [the compound co-treated with Arsenic] affects the expression of EGR1 mRNA (PMID 35490796)
- the compound inhibits the reaction [Arsenic results in decreased methylation of EGR1 promoter] (PMID 35490796)
- [the compound inhibits the reaction [Arsenic results in decreased methylation of EGR1 promoter]] which results in decreased expression of EGR1 mRNA (PMID 35490796, 35490796)
- the compound inhibits the reaction [Arsenic Trioxide results in decreased methylation of ESR1 promoter] (PMID 22558281)
- the compound inhibits the reaction [Arsenic Trioxide results in increased expression of ESR1 mRNA] (PMID 22558281)
- the compound inhibits the reaction [Arsenic Trioxide results in increased expression of ESR1 protein] (PMID 22558281)
- the compound inhibits the reaction [[Arsenic Trioxide results in increased expression of ESR1 protein] which results in increased expression of GREB1 mRNA] (PMID 22558281)
- the compound inhibits the reaction [[Arsenic Trioxide results in increased expression of ESR1 protein] which results in increased expression of TFF1 mRNA] (PMID 22558281)
- the compound inhibits the reaction [sodium arsenite results in decreased methylation of FABP1 promoter] (PMID 39746780)
- the compound inhibits the reaction [Lithocholic Acid affects the expression of GCLC mRNA] (PMID 20146260)
- the compound promotes the reaction [Ursodeoxycholic Acid inhibits the reaction [Lithocholic Acid affects the expression of GCLC mRNA]] (PMID 20146260)
- the compound inhibits the reaction [Arsenic Trioxide results in increased expression of GREB1 mRNA] (PMID 22558281)
- the compound inhibits the reaction [Lithocholic Acid affects the expression of GSS mRNA] (PMID 20146260)
- the compound promotes the reaction [Ursodeoxycholic Acid inhibits the reaction [Lithocholic Acid affects the expression of GSS mRNA]] (PMID 20146260)
- catechol inhibits the reaction [[the compound co-treated with Hemin] results in increased expression of HBB mRNA] (PMID 24141029)
- [the compound co-treated with Hemin] results in increased expression of HBB mRNA (PMID 24141029)
- catechol inhibits the reaction [[the compound co-treated with Hemin] results in increased expression of HMBS mRNA] (PMID 24141029)
- [the compound co-treated with Hemin] results in increased expression of HMBS mRNA (PMID 24141029)
- the compound inhibits the reaction [Vitamin K 3 results in increased expression of LEP mRNA] (PMID 16996477)
- the compound inhibits the reaction [Lithocholic Acid results in increased expression of MAF protein] (PMID 20146260)
- the compound promotes the reaction [Ursodeoxycholic Acid inhibits the reaction [Lithocholic Acid results in increased expression of MAF protein]] (PMID 20146260)
- the compound inhibits the reaction [Lithocholic Acid results in increased expression of MAFG protein] (PMID 20146260)
- the compound promotes the reaction [Ursodeoxycholic Acid inhibits the reaction [Lithocholic Acid results in increased expression of MAFG protein]] (PMID 20146260)
- [1,2-linoleoylphosphatidylcholine co-treated with the compound] inhibits the reaction [Vitamin K 3 results in increased phosphorylation of MAPK1 protein] (PMID 16996477)
- the compound inhibits the reaction [TGFB1 protein promotes the reaction [SP1 protein binds to MAPK1 protein modified form]] (PMID 15983038)
- [1,2-linoleoylphosphatidylcholine co-treated with the compound] inhibits the reaction [Vitamin K 3 results in increased phosphorylation of MAPK3 protein] (PMID 16996477)
- the compound inhibits the reaction [TGFB1 protein promotes the reaction [SP1 protein binds to MAPK3 protein modified form]] (PMID 15983038)
- the compound inhibits the reaction [Arsenic Trioxide results in increased expression of MBD2 protein] (PMID 22558281)
- the compound inhibits the reaction [Arsenicals results in increased expression of MEG3 mRNA] (PMID 33033900)
- the compound inhibits the reaction [Arsenic Trioxide results in increased expression of MIR491 mRNA] (PMID 24680928)
- the compound inhibits the reaction [sodium arsenite results in decreased expression of MMP2 protein] (PMID 37682722)
- Aluminum inhibits the reaction [[Hydroxocobalamin co-treated with the compound] results in increased activity of MTR protein alternative form] (PMID 26989453)
- Arsenic inhibits the reaction [[Hydroxocobalamin co-treated with the compound] results in increased activity of MTR protein alternative form] (PMID 26989453)
- Buthionine Sulfoximine inhibits the reaction [[Hydroxocobalamin co-treated with the compound] results in increased activity of MTR protein alternative form] (PMID 26989453)
- Glutathione inhibits the reaction [Buthionine Sulfoximine inhibits the reaction [[Hydroxocobalamin co-treated with the compound] results in increased activity of MTR protein alternative form]] (PMID 26989453)
- Glutathione inhibits the reaction [Thimerosal inhibits the reaction [[Hydroxocobalamin co-treated with the compound] results in increased activity of MTR protein alternative form]] (PMID 26989453)
- Glutathione promotes the reaction [[Hydroxocobalamin co-treated with the compound] results in increased activity of MTR protein alternative form] (PMID 26989453)
- [glutathionylcobalamin co-treated with the compound] results in increased activity of MTR protein alternative form (PMID 26989453)
- [Hydroxocobalamin co-treated with the compound] results in increased activity of MTR protein alternative form (PMID 26989453)
- Lead inhibits the reaction [[Hydroxocobalamin co-treated with the compound] results in increased activity of MTR protein alternative form] (PMID 26989453)
- mecobalamin inhibits the reaction [Buthionine Sulfoximine inhibits the reaction [[Hydroxocobalamin co-treated with the compound] results in increased activity of MTR protein alternative form]] (PMID 26989453)
- Mercury inhibits the reaction [[Hydroxocobalamin co-treated with the compound] results in increased activity of MTR protein alternative form] (PMID 26989453)
- Thimerosal inhibits the reaction [[Hydroxocobalamin co-treated with the compound] results in increased activity of MTR protein alternative form] (PMID 26989453)
- [the compound co-treated with Arsenic] results in increased expression of NFE2L2 mRNA (PMID 35490796)
- the compound inhibits the reaction [Lithocholic Acid results in decreased expression of NFE2L2 protein] (PMID 20146260)
- the compound promotes the reaction [Ursodeoxycholic Acid inhibits the reaction [Lithocholic Acid results in decreased expression of NFE2L2 protein]] (PMID 20146260)
- the compound inhibits the reaction [Hydrogen Peroxide results in decreased expression of NLGN3 mRNA] (PMID 27624276)
- the compound inhibits the reaction [Hydrogen Peroxide results in increased methylation of NLGN3 promoter] (PMID 27624276)
- the compound inhibits the reaction [Particulate Matter results in decreased expression of NLGN3 mRNA] (PMID 27624276)
- the compound inhibits the reaction [Particulate Matter results in decreased expression of NLGN3 protein] (PMID 27624276)
- the compound inhibits the reaction [Particulate Matter results in increased methylation of NLGN3 promoter] (PMID 27624276)
- the compound inhibits the reaction [Hydrogen Peroxide results in decreased expression of NRXN1 mRNA] (PMID 27624276)
- the compound inhibits the reaction [Hydrogen Peroxide results in increased methylation of NRXN1 promoter] (PMID 27624276)
- the compound inhibits the reaction [Particulate Matter results in decreased expression of NRXN1 mRNA] (PMID 27624276)
- the compound inhibits the reaction [Particulate Matter results in decreased expression of NRXN1 protein] (PMID 27624276)
- the compound inhibits the reaction [Particulate Matter results in increased methylation of NRXN1 promoter] (PMID 27624276)
- the compound inhibits the reaction [Arsenic results in decreased expression of PARP1 mRNA] (PMID 35490796)
- [the compound co-treated with Arsenic] affects the expression of PTGS2 mRNA (PMID 35490796)
- the compound inhibits the reaction [Arsenic results in decreased methylation of PTGS2 promoter] (PMID 35490796)
- [the compound inhibits the reaction [Arsenic results in decreased methylation of PTGS2 promoter]] which results in decreased expression of PTGS2 mRNA (PMID 35490796, 35490796)
- [the compound co-treated with Arsenic] affects the expression of SOCS3 mRNA (PMID 35490796)
- the compound inhibits the reaction [Arsenic results in decreased methylation of SOCS3 promoter] (PMID 35490796)
- [the compound inhibits the reaction [Arsenic results in decreased methylation of SOCS3 promoter]] which results in decreased expression of SOCS3 mRNA (PMID 35490796, 35490796)
- the compound inhibits the reaction [sodium arsenite results in decreased methylation of SREBF1 promoter] (PMID 39746780)
- the compound inhibits the reaction [Particulate Matter results in decreased expression of SYN1 protein] (PMID 27624276)
- the compound inhibits the reaction [Arsenic Trioxide results in increased expression of TFF1 mRNA] (PMID 22558281)
- [the compound analog co-treated with TPMT protein] results in increased methylation of 4-methylbenzenethiol (PMID 20196537)
- [the compound analog co-treated with TPMT protein] results in increased methylation of 4-nitrobenzenthiol (PMID 20196537)
- the compound analog inhibits the reaction [[the compound co-treated with TPMT protein] results in increased methylation of 4-nitrobenzenthiol] (PMID 20196537)
- [the compound co-treated with TPMT protein] results in increased methylation of 4-methylbenzenethiol (PMID 20196537)
- [the compound co-treated with TPMT protein] results in increased methylation of 4-nitrobenzenthiol (PMID 20196537)
- the compound inhibits the reaction [[the compound analog co-treated with TPMT protein] results in increased methylation of 4-nitrobenzenthiol] (PMID 20196537)
- the compound inhibits the reaction [sodium arsenite results in decreased expression of VIM protein] (PMID 37682722)
- the compound inhibits the reaction [Arsenic results in decreased expression of XRCC1 mRNA] (PMID 35490796)

Effects on cell and tissue processes:
- [sodium arsenite affects adenosine metabolic process] which results in increased abundance of the compound, in Hep G2 Cells (PMID 38734222)
- the compound inhibits the reaction [Ethanol results in increased apoptotic DNA fragmentation], in Jurkat Cells (PMID 17869084)
- [Cycloleucine results in increased apoptotic process] which results in decreased abundance of the compound, in Jurkat Cells (PMID 17869084)
- the compound inhibits the reaction [Ethanol results in increased apoptotic process], in Jurkat Cells (PMID 17869084)
- the compound inhibits the reaction [Ethanol results in increased apoptotic process], in T-Lymphocytes, Cell Line, Tumor (PMID 17869084)
- the compound inhibits the reaction [Ethanol results in increased apoptotic process], in Lymphocytes, Cells, Cultured (PMID 17869084)
- the compound inhibits the reaction [Particulate Matter results in decreased C-5 methylation of cytosine], in Neural Stem Cells, Cell Line, Tumor (PMID 27624276)
- the compound inhibits the reaction [[Particulate Matter results in decreased C-5 methylation of cytosine] which results in decreased abundance of 5-Methylcytosine], in Neural Stem Cells, Cell Line, Tumor (PMID 27624276)
- the compound inhibits the reaction [Particulate Matter results in decreased cell redox homeostasis], in Neural Stem Cells, Cell Line, Tumor (PMID 27624276)
- the compound inhibits the reaction [[Particulate Matter results in decreased cell redox homeostasis] which results in decreased abundance of Antioxidants], in Neural Stem Cells, Cell Line, Tumor (PMID 27624276)
- the compound inhibits the reaction [sodium arsenite results in decreased cholesterol homeostasis], in Hep G2 Cells (PMID 39746780)
- the compound inhibits the reaction [Particulate Matter results in increased DNA hypomethylation], in Neural Stem Cells, Cell Line, Tumor (PMID 27624276)
- the compound inhibits the reaction [[Arsenic results in increased DNA modification] which results in increased abundance of 8-Hydroxy-2'-Deoxyguanosine], in Lymphocytes, Cell Line (PMID 35490796)
- the compound inhibits the reaction [[Arsenic results in increased DNA modification] which results in increased abundance of 8-nitroguanine], in Lymphocytes, Cell Line (PMID 35490796)
- the compound inhibits the reaction [Particulate Matter results in increased glutathione metabolic process], in Neural Stem Cells, Cell Line, Tumor (PMID 27624276)
- catechol promotes the reaction [[Hemin co-treated with the compound] results in increased hemoglobin biosynthetic process], in K562 Cells (PMID 24141029)
- [Hemin co-treated with the compound] results in increased hemoglobin biosynthetic process, in K562 Cells (PMID 24141029)
- the compound promotes the reaction [[Hemin co-treated with catechol] results in increased hemoglobin biosynthetic process], in K562 Cells (PMID 24141029)
- the compound inhibits the reaction [sodium arsenite results in increased lipid droplet formation], in Hep G2 Cells (PMID 39746780)
- the compound inhibits the reaction [sodium arsenite results in increased negative regulation of cell migration], in Extravillous Trophoblasts (PMID 37682722)
- the compound inhibits the reaction [sodium arsenite results in increased negative regulation of histone H3-K9 dimethylation], in Hep G2 Cells (PMID 39746780)
- the compound inhibits the reaction [sodium arsenite results in increased negative regulation of histone H3-K9 methylation], in Hep G2 Cells (PMID 39746780)
- [CAMKMT protein co-treated with the compound] results in increased peptidyl-lysine methylation, in Muscle, Skeletal (PMID 26247364)
- [CAMKMT protein co-treated with the compound] results in increased peptidyl-lysine methylation, in Heart (PMID 26247364)
- [CAMKMT protein co-treated with the compound] results in increased peptidyl-lysine methylation, in Kidney (PMID 26247364)
- [CAMKMT protein co-treated with the compound] results in increased peptidyl-lysine methylation, in Spleen (PMID 26247364)
- [CAMKMT protein co-treated with the compound] results in increased peptidyl-lysine methylation, in Brain (PMID 26247364)
- [CAMKMT protein co-treated with the compound] results in increased peptidyl-lysine methylation, in Liver (PMID 26247364)
- the compound inhibits the reaction [sodium arsenite results in increased positive regulation of triglyceride biosynthetic process], in Hep G2 Cells (PMID 39746780)
- [Cantharidin affects regulation of cellular metabolic process] which results in decreased abundance of the compound, in Hepatocytes, Cell Line (PMID 32726682)
- [Zoledronic Acid affects regulation of cellular metabolic process] which results in decreased abundance of the compound, in Kidney Tubules, Proximal, Epithelial Cells, Cell Line (PMID 28871336)
- the compound inhibits the reaction [sodium arsenite results in decreased S-adenosylmethionine biosynthetic process], in Hep G2 Cells (PMID 39746780)
- Acetylcysteine inhibits the reaction [[sodium arsenite results in increased S-adenosylmethionine metabolic process] which results in decreased abundance of the compound], in THP-1 Cells, Macrophages (PMID 31150806)
- [[CHD8 protein affects the susceptibility to Chlorpyrifos] which affects S-adenosylmethionine metabolic process] which affects the abundance of the compound, in Neural Stem Cells, Cell Line (PMID 34259569)
- [[CHD8 protein affects the susceptibility to O,O-diethyl O-3,5,6-trichloro-2-pyridyl phosphate] which affects S-adenosylmethionine metabolic process] which affects the abundance of the compound, in Neural Stem Cells, Cell Line (PMID 34259569)
- [Hydrogen Peroxide results in increased S-adenosylmethionine metabolic process] which results in decreased abundance of the compound, in Neural Stem Cells, Cell Line, Tumor (PMID 27624276)
- [Particulate Matter results in increased S-adenosylmethionine metabolic process] which results in decreased abundance of the compound, in Neural Stem Cells, Cell Line, Tumor (PMID 27624276)
- [[Proanthocyanidins co-treated with Arsenic Trioxide] affects S-adenosylmethionine metabolic process] which results in decreased abundance of the compound, in Hepatocytes, Cell Line (PMID 31355259)
- [Rotenone results in increased S-adenosylmethionine metabolic process] which results in decreased abundance of the compound, in Myoblasts, Skeletal, Cells, Cultured (PMID 30673822)
- [sodium arsenite results in increased S-adenosylmethionine metabolic process] which results in decreased abundance of the compound, in THP-1 Cells, Macrophages (PMID 31150806)

Compound: S-Adenosylmethionine (MeSH D012436)
